STARD6
Organism: Homo sapiens
Identifier: P59095
Protein name: StAR-related lipid transfer protein 6

Regulation collected from pathway and interaction resources:
- AR (Androgen receptor) regulates transcription of STARD6 [HTRIdb; PMID 20610535]